MNXR163765: reaction in the MetaNetX namespace

Reaction: formaldehyde + [Oxidized NADPH---hemoprotein reductase] + catechol + H2O = [Reduced NADPH---hemoprotein reductase] + guaiacol + O2
Not balanced or not checked.
EC numbers: 1.14.14.-

The same reaction in each source database:
- KEGG R12301: o-Methoxyphenol + [Reduced NADPH---hemoprotein reductase] + Oxygen <=> Catechol + [Oxidized NADPH---hemoprotein reductase] + Formaldehyde + H2O
